EC 3.4.22.B49: cathepsin L1 (BRENDA) (part 1 of 3)
Reaction: clear preference for Arg at P1 position (Lys, Glu, Thr, and Met are less efficient). FheCL1 shows distinct preference for hydrophobic amino acids in the P2, Leu is favored. Cathepsin L1 can accommodate Pro in the P2 position, but less efficiently than cathepsin L2. FheCL1 produces clear degradation fragments from collagen
Class: Hydrolases > Acting on peptide bonds (peptidases) > Cysteine endopeptidases
Synonyms: cathepsin L1, cathepsin L1 cysteine protease, cathepsin L1 protease, cathepsin L1 proteinase, cathepsin L1g, CatL1, CL1, CPFhW, CTSL1, FhCL1, FheCL1

Protein in Fasciola hepatica: studied in [Dowd 1994, Smith 1993, Dalton 2003, Ruth 2006, Collins 2004, Stack 2007, Kesik 2007, Berasain 2000, Lowther 2009, Jayaraj 2009, Moran 2010, Golden 2010, Buffoni 2012]; Q2HPD3, Q7KYH5 [Kuk 2005]; Cat-1 (Q24940) [Stack 2008, Robinson 2008a, Meshgi 2018]; CL1 (Q7JNQ9) [Robinson 2008b]; mature flukes isolated from the bile ducts of infected cattle livers [Villa-Mancera 2008]; Q9GRW5 [Hernandez-Guzman 2016a, Hernandez-Guzman 2016b, Ortega-Vargas 2019]; CatL1-MM3 (H8WG11) [Mebius 2018, Martinez-Sernandez 2018]
Natural substrates and products in Fasciola hepatica: cathepsin L1 and cathepsin L2 proteinases may be the prime mechanism by which the parasite penetrates tissue [Dowd 1994]; the enzyme facilitates the penetration of the parasite though the tissue of its host, and also participates in functions such as feeding and immune evasion [Dalton 2003]; Hemoglobin + H2O -> ? (Fasciola hepatica secretes cathepsin L cysteine proteases to invade its host, migrate through tissues and digest hemoglobin, its main source of amino acids. FheCL1 can degrade hemoglobin to small peptides, predominantly of 414 residues, but cannot release free amino acids. It is suggested that hemoglobin degradation is not completed in the gut lumen but the resulting peptides are absorbed by the gut epithelial cells for further processing by intracellular di- and amino-peptidases to free amino acids that are distributed through the parasite tissue for protein anabolism. The action of FheCL1 is enhanced by glutathione, the major reducing agent found in red blood cells) [Lowther 2009]; Hemoglobin + H2O -> ? (enzyme does not cleave its natural substrate hemoglobin in the pH range pH 5.5 and pH 7.0. Digestion occurs only at pH 4.5, which coincides with pH-induced dissociation of the hemoglobin tetramer; product: degradation to small peptides of 4-14 residues, no release of free amino acids) [Lowther 2009]; Hemoglobin + H2O -> ? [Moran 2010]; Collagen type I + H2O -> ? [Hernandez-Guzman 2016a]; Collagen type III + H2O -> ? [Hernandez-Guzman 2016a]; collagen type IV + H2O -> ? [Hernandez-Guzman 2016a]; Fibronectin + H2O -> ? [Hernandez-Guzman 2016a]
Substrates and products in Fasciola hepatica: benzoyl-Phe-Val-Arg-4-methylcoumarinyl-7-amide + H2O -> benzoyl-Phe-Val-Arg + 7-amino-4-methylcoumarin (cathepsin L1) [Dowd 1994]; benzoyl-Phe-Val-Arg-7-amido-4-methylcoumarin + H2O -> benzoyl-Phe-Val-Arg + 7-amino-4-methylcoumarin [Dowd 1994]; benzyloxycarbonyl-Arg-4-methylcoumarinyl-7-amide + H2O -> benzyloxycarbonyl-Arg + 7-amino-4-methylcoumarin (cathepsin L1) [Dowd 1994]; benzyloxycarbonyl-Arg-7-amido-4-methylcoumarin + H2O -> benzyloxycarbonyl-Arg + 7-amino-4-methylcoumarin [Dowd 1994]; benzyloxycarbonyl-Arg-Arg-4-methylcoumarinyl-7-amide + H2O -> benzyloxycarbonyl-Arg-Arg + 7-amino-4-methylcoumarin (cathepsin L1) [Dowd 1994]; benzyloxycarbonyl-Arg-Arg-7-amido-4-methylcoumarin + H2O -> benzyloxycarbonyl-Arg-Arg + 7-amino-4-methylcoumarin [Dowd 1994]; benzyloxycarbonyl-Phe-Arg-4-methylcoumarinyl-7-amide + H2O -> benzyloxycarbonyl-Phe-Arg + 7-amino-4-methylcoumarin (cleaved by cathepsin L2 with much greater affinity than by cathepsin L1) [Dowd 1994]; benzyloxycarbonyl-Phe-Arg-7-amido-4-methylcoumarin + H2O -> benzyloxycarbonyl-Phe-Arg + 7-amino-4-methylcoumarin (cleaved by cathepsin L2 with much greater affinity than by cathepsin L1) [Dowd 1994]; H-Leu-Val-Tyr-4-methylcoumarinyl-7-amide + H2O -> H-Leu-Val-Tyr + 7-amino-4-methylcoumarin (cleaved by cathepsin L2 with much greater affinity than by cathepsin L1) [Dowd 1994]; H-Leu-Val-Tyr-7-amido-4-methylcoumarin + H2O -> H-Leu-Val-Tyr + 7-amino-4-methylcoumarin [Dowd 1994]; Leu-Val-Tyr-7-amido-4-methylcoumarin + H2O -> Leu-Val-Tyr + 7-amino-4-methylcoumarin (cleaved by cathepsin L2 with much greater affinity than by cathepsin L1) [Dowd 1994]; succinyl-Ala-Phe-Lys-4-methylcoumarinyl-7-amide + H2O -> succinyl-Ala-Phe-Lys + 7-amino-4-methylcoumarin (cathepsin L1) [Dowd 1994]; succinyl-Ala-Phe-Lys-7-amido-4-methylcoumarin + H2O -> tosyl-Ala-Phe-Lys + 7-amino-4-methylcoumarin [Dowd 1994]; succinyl-Leu-Leu-Val-Tyr-4-methylcoumarinyl-7-amide + H2O -> succinyl-Leu-Leu-Val-Tyr + 7-amino-4-methylcoumarin (cathepsin L1) [Dowd 1994]; succinyl-Leu-Leu-Val-Tyr-7-amido-4-methylcoumarin + H2O -> succinyl-Leu-Leu-Val-Tyr + 7-amino-4-methylcoumarin [Dowd 1994]; t-butyloxycarbonyl-Val-Leu-Lys-7-amido-4-methylcoumarin + H2O -> t-butyloxycarbonyl-Val-Leu-Lys + 7-amino-4-methylcoumarin [Dowd 1994]; t-butyloxycarbonyl-Val-Pro-Arg-7-amido-4-methylcoumarin + H2O -> t-butyloxycarbonyl-Val-Pro-Arg + 7-amino-4-methylcoumarin (cleaved by cathepsin L2 with much greater affinity than by cathepsin L1) [Dowd 1994]
Substrates and products in Fasciola hepatica: tert-butyloxycarbonyl-Val-Leu-Lys-4-methylcoumarinyl-7-amide + H2O -> tert-butyloxycarbonyl-Val-Leu-Lys + 7-amino-4-methylcoumarin (cathepsin L1) [Dowd 1994]; tert-butyloxycarbonyl-Val-Pro-Arg-4-methylcoumarinyl-7-amide + H2O -> tert-butyloxycarbonyl-Val-Pro-Arg + 7-amino-4-methylcoumarin (cleaved by cathepsin L2 with much greater affinity than by cathepsin L1) [Dowd 1994]; tosyl-Ala-Phe-Lys-4-methylcoumarinyl-7-amide + H2O -> tosyl-Ala-Phe-Lys + 7-amino-4-methylcoumarin (cathepsin L1) [Dowd 1994]; tosyl-Gly-Pro-Arg-4-methylcoumarinyl-7-amide + H2O -> tosyl-Gly-Pro-Arg + 7-amino-4-methylcoumarin (cleaved by cathepsin L2 with much greater affinity than by cathepsin L1) [Dowd 1994]; tosyl-Gly-Pro-Arg-7-amido-4-methylcoumarin + H2O -> tosyl-Gly-Pro-Arg + 7-amino-4-methylcoumarin (cleaved by cathepsin L2 with much greater affinity than by cathepsin L1) [Dowd 1994]; tosyl-Gly-Pro-Lys-4-methylcoumarinyl-7-amide + H2O -> tosyl-Gly-Pro-Lys + 7-amino-4-methylcoumarin (cleaved by cathepsin L2 with much greater affinity than by cathepsin L1) [Dowd 1994]; tosyl-Gly-Pro-Lys-7-amido-4-methylcoumarin + H2O -> tosyl-Gly-Pro-Lys + 7-amino-4-methylcoumarin (cleaved by cathepsin L2 with much greater affinity than by cathepsin L1) [Dowd 1994]; benzyloxycarbonyl-Phe-Arg-7-amido-4-methylcoumarin + H2O -> benzyloxycarbonyl-Phe-Arg + 7-amino-4-methylcoumarin [Smith 1993, Lowther 2009, Robinson 2008b, Moran 2010]; Z-Phe-Arg-OMe + SerNH2 -> Z-Phe-Arg-Ser-NH2 + methanol (peptide synthesis) [Ruth 2006]; benzyloxycarbonyl-L-phenylalanyl-L-arginine 4-methylcoumarinyl-7-amide + H2O -> ? [Collins 2004]; procathepsin L1 + H2O -> ? (procathepsin L1 autocatalytically processes and activates to its mature enzyme (FheCL1) over a wide pH range 4.0-7.3. Activation is more rapid at low pH. Maturation initiates with cleavages of a small proportion of molecules within the central region of the prosegment, possibly by intramolecular events. Activation to fully mature enzymes is achieved by a precise intermolecular cleavage at a Leu12-Ser11-/-His10 sequence within the nonconserved C-terminal region of the prosegment. Active site variant FheproCL1C26G and a double variant FheproCL1L12P/C26G cannot autocatalytically process. The former is susceptible to trans-processing at a Leu12-Ser11-/-His10 sequence by preactivated FheCL1, but the latter is not) [Stack 2007]; benzyloxycarbonyl-L-Leu-L-Arg-4-methylcoumarinyl-7-amide + H2O -> benzyloxycarbonyl-L-Leu-L-Arg + 7-amino-4-methylcoumarin (FheCL1) [Stack 2008]
Substrates and products in Fasciola hepatica: benzyloxycarbonyl-L-Phe-L-Arg-4-methylcoumarinyl-7-amide + H2O -> benzyloxycarbonyl-L-Phe-L-Arg + 7-amino-4-methylcoumarin (FheCL1) [Stack 2008, Lowther 2009]; benzyloxycarbonyl-L-Pro-L-Arg-4-methylcoumarinyl-7-amide + H2O -> benzyloxycarbonyl-L-Pro-L-Arg + 7-amino-4-methylcoumarin (FheCL1) [Stack 2008]; Collagen + H2O -> ? (whereas FheCL1 produces clear degradation fragments, FheCL2 degrades the collagen completely, particularly at pH 4.0, indicating that only the latter cleaves efficiently within the helical structures) [Stack 2008]; wild-type FheCL1 shows clear preference for Arg at P1. Other residues accommodated in this position including Lys, Glu, Thr, and Met are all cleaved at similar relative rates to that observed for human cathepsin L and cathepsin K. Similar results are obtained for the variants FheCL1 L67Y and FheCL1 L205A. FheCL1 shows distinct preference for hydrophobic amino acids in the P2, Leu is favored. FheCL1 and FheCL2 are similar to cathepsin K with regard to their preference for a P2 Leu over Phe (human cathepsin L has a preference for P2 Phe over Leu). Both enzymes can accommodate Pro in the P2 position, but this is more readily accepted by FheCL2 compared with FheCL1. Neither enzyme, however, cleaves substrates with this residue in the P2 position as readily as human cathepsin K [Stack 2008]; tert-butoxycarbonyl-Gly-Pro-Arg-4-methylcoumarinyl-7-amide + H2O -> tert-butoxycarbonyl-Gly-Pro-Arg + 7-amino-4-methylcoumarin (FheCL1) [Stack 2008]; tosyl-Gly-Pro-Arg-4-methylcoumarinyl-7-amide + H2O -> tosyl-Gly-Pro-Arg + 7-amino-4-methylcoumarin (FheCL1) [Stack 2008]; benzyloxycarbonyl-Phe-Phe-Arg-7-amido-4-methylcoumarin + H2O -> ? (renatured CPFhW) [Kesik 2007]; renatured enzyme shows no activity with benzyloxycarbonyl-Phe-Arg-beta-naphthylamide [Kesik 2007]; human IgG + H2O -> ? (both cathepsins L produce similar degradation patterns and cleave all human IgG subclasses at the hinge region, yielding at pH 7.3 and 37°C Fab and Fc fragments in the case of IgG1 and IgG3 or Fab(2) and Fc in IgG2 and IgG4. Both liver fluke cathepsins L cleave the peptide bonds 237His-Thr, 237Glu-Cys, 233Gly-Asp, and 241Ser-Cys of the gamma1, gamma2, gamma3, and gamma4 H chains, respectively. Therefore, the enzymes are interacting with the following P3-P'3 sequences, Lys-Thr-His-Thr-Cys-Pro, Cys-Val-Glu-Asp-Pro-Pro, Pro-Leu-Gly-Asp-Thr-Thr, and Cys-Pro-Ser-Cys-Pro-Ala. The specificity of the liver fluke cathepsins L for peptide bonds in proteins is less defined. The P1 position, for instance, can be occupied by hydrophobic, hydrophilic, acidic, or basic residues. The P3 and P2 positions are occupied by hydrophobic amino acids with the exception of the gamma1 sequence which contains a basic lysine and a hydrophilic threonine, respectively. In addition the specificity between the enzyme and its substrate would depend on which of the amino acids of the substrate can be really exposed to the active site) [Berasain 2000]
Substrates and products in Fasciola hepatica: tosyl-Gly-Pro-Arg-4-methylcoumarinyl-7-amide + H2O -> tosyl-Gly-Pro-Arg + 7-amino-4-methylcoumarin [Berasain 2000]; Hemoglobin + H2O -> ? (FheCL1 can degrade hemoglobin to small peptides, predominantly of 414 residues, but cannot release free amino acids. FheCL1 can not cleave its natural substrate hemoglobin in the pH range pH 5.5 and pH 7.0. Digestion occurs only at or below pH 4.5, which coincides with pH-induced dissociation of the hemoglobin tetramer. The acidic pH of the parasite relaxes the hemoglobin structure, making it susceptible to proteolysis by FheCL1. The P1 position could be occupied by many amino acids but most preferentially Leu. FheCL1 preferentially cleaves bonds where the P2 position is occupied with hydrophobic residues (in order of decreasing efficiency: Leu, Val, Ala, Phe) and is observed for the digestion of both hemoglobin-alpha and hemoglobin-beta) [Lowther 2009]; enzyme preferentially cleaves bonds where the P2 position is occupied with hydrophobic residues, this preference follows the order Leu>Val>Ala>Phe, and is observed for the digestion of both hemoglobin-alpha and hemoglobin-beta [Lowther 2009]; ovalbumin + H2O -> ? [Lowther 2009]; ovalbumin + H2O -> ? (FheCL1 can degrade ovalbumin from pH 3.5 to pH 8.0) [Lowther 2009]; Hemoglobin + H2O -> ? (FhCL1 cleaves substrates with hydrophobic residues (Phe and Leu) in the P2 position with catalytic rates (kcat/Km) that are 25- and eightfold greater, respectively, than FhCL2. In comparison to human cathepsin L, which can accommodate a wide range of amino acids in the S2 subsite, the S2 subsite of FhCL1 is restricted. Hydrophobic residues are most susceptible to cleavage, in the order Leu > Val > Ala > Phe. Together, these four residues make up about 42% of the hemoglobin molecule and, therefore, it seems that FhCL1 has been specifically adapted to degrade the host substrate, which it exploits as nutrient. Substrates with proline in the P2 position, which are good substrates for FhCL2 are poorly cleaved by FhCL1 (and not at all by human cathepsin L)) [Robinson 2008a]; benzyloxycarbonyl-Leu-Arg-7-amido-4-methylcoumarin + H2O -> benzyloxycarbonyl-Leu-Arg + 7-amino-4-methylcoumarin [Robinson 2008b]; benzyloxycarbonyl-Pro-Arg-7-amido-4-methylcoumarin + H2O -> benzyloxycarbonyl-Pro-Arg + 7-amino-4-methylcoumarin [Robinson 2008b]; Fibrin + H2O -> ? [Mebius 2018]; Fibrinogen + H2O -> ? (enzyme FhCL3 is capable of degradation of the fibrinogen alpha-chain, beta-chain, and gamma-chain) [Mebius 2018]
Activators (+) in Fasciola hepatica: dithiothreitol (the cathepsins L needed the presence of dithiothreitol to digest IgG1, IgG2, and IgG4 whereas IgG3 was identically cleaved under both reducing and nonreducing conditions) [Berasain 2000]; dithiothreitol (activitation, with maximum activity around 0.1-1 mM) [Lowther 2009]; DTT (the action of FheCL1 is enhanced by glutathione, the major reducing agent found in red blood cells. In the presence of DTT, GSH and L-cysteine FheCL1 exhibited similar activation curves with maximal enzyme activity observed in the presence of each reducing agent at a concentration of 0.1 to 1.0 mM) [Lowther 2009]; glutathione (the action of FheCL1 is enhanced by glutathione, the major reducing agent found in red blood cells. In the presence of DTT, GSH and L-cysteine FheCL1 exhibited similar activation curves with maximal enzyme activity observed in the presence of each reducing agent at a concentration of 0.1 to 1.0 mM) [Lowther 2009]; glutathione (activitation, with maximum activity around 0.1-1 mM) [Lowther 2009]; L-Cys (the action of FheCL1 is enhanced by glutathione, the major reducing agent found in red blood cells. In the presence of DTT, GSH and L-cysteine FheCL1 exhibited similar activation curves with maximal enzyme activity observed in the presence of each reducing agent at a concentration of 0.1 to 1.0 mM) [Lowther 2009]; L-cysteine (activitation, with maximum activity around 0.1-1 mM) [Lowther 2009]
Inhibitors (-) in Fasciola hepatica: cathepsin L2 is completely inactivated by 4 mM tetranitromethane, cathepsin L1 is not inactivated [Dowd 1994]; benzyloxycarbonyl-L-phenylalanyl-L-alanine-diazomethylketone(-CHN2) [Collins 2004]; benzyloxycarbonyl-Phe-Ala-diazomethyl ketone (FheCL1) [Stack 2008]; cathepsin K inhibitor II (FheCL1) [Stack 2008]; Benzyloxycarbonyl-Phe-Ala-CHN2 [Moran 2010]; N-2,3,4,5,6-pentafluorobenzoyl-L-leucyl-glycine nitrile [Moran 2010]; N-2,3,4,5-tetrafluorobenzoyl-L-leucyl-glycine nitrile [Moran 2010]; N-2,3,4-trifluorobenzoyl-L-leucyl-glycine nitrile [Moran 2010]; N-2,3,6-trifluorobenzoyl-L-leucyl-glycine nitrile [Moran 2010]; N-2,3-difluorobenzoyl-L-leucyl-glycine nitrile [Moran 2010]; N-2,4,5-trifluorobenzoyl-L-leucyl-glycine nitrile [Moran 2010]; N-2,4-difluorobenzoyl-L-leucyl-glycine nitrile [Moran 2010]; N-2,5-difluorobenzoyl-L-leucyl-glycine nitrile [Moran 2010]; N-2,6-difluorobenzoyl-L-leucyl-glycine nitrile [Moran 2010]; N-2-fluorobenzoyl-L-alanine-beta-alanine nitrile [Moran 2010]; N-2-fluorobenzoyl-L-alanine-glycine nitrile [Moran 2010]; N-2-fluorobenzoyl-L-leucine-beta-alanine benzyl ester [Moran 2010]; N-2-fluorobenzoyl-L-leucine-beta-alanine nitrile [Moran 2010]; N-2-fluorobenzoyl-L-leucine-gamma-aminobutyric acid benzyl ester [Moran 2010]; N-2-fluorobenzoyl-L-leucyl-glycine benzyl ester [Moran 2010]; N-2-fluorobenzoyl-L-leucyl-glycine nitrile [Moran 2010]; N-2-trifluoromethylbenzoyl-L-leucyl-glycine nitrile [Moran 2010]; N-3,4,5-trifluorobenzoyl-L-leucyl-glycine nitrile [Moran 2010]; N-3,4-difluorobenzoyl-L-leucyl-glycine nitrile [Moran 2010]; N-3,5-difluorobenzoyl-L-leucyl-glycine nitrile [Moran 2010]; N-3-fluorobenzoyl-L-leucine-beta-alanine benzyl ester [Moran 2010]; N-3-fluorobenzoyl-L-leucine-gamma-aminobutyric acid benzyl ester [Moran 2010]; N-3-fluorobenzoyl-L-leucyl-glycine benzyl ester [Moran 2010]; N-3-fluorobenzoyl-L-leucyl-glycine nitrile [Moran 2010]; N-3-trifluoromethylbenzoyl-L-leucyl-glycine nitrile [Moran 2010]; N-4-fluorobenzoyl-L-leucine-beta-alanine benzyl ester [Moran 2010]; N-4-fluorobenzoyl-L-leucine-beta-alanine nitrile [Moran 2010]; N-4-fluorobenzoyl-L-leucine-gamma-aminobutyric acid benzyl ester [Moran 2010]; N-4-fluorobenzoyl-L-leucyl-glycine benzyl ester [Moran 2010]; N-4-fluorobenzoyl-L-leucyl-glycine nitrile [Moran 2010]; N-4-trifluoromethylbenzoyl-L-leucyl-glycine nitrile [Moran 2010]; N-benzoyl-L-leucyl-glycine [Moran 2010]; N-cinnamoyl-L-leucyl-glycine nitrile [Moran 2010]; N-pentafluorobenzoyl-L-alanine-beta-alanine nitrile [Moran 2010]
Inhibitors (-) in Fasciola hepatica: N-pentafluorobenzoyl-L-alanine-glycine nitrile [Moran 2010]; N-pentafluorobenzoyl-L-leucine-beta-alanine benzyl ester [Moran 2010]; N-pentafluorobenzoyl-L-leucine-gamma-aminobutyric acid benzyl ester [Moran 2010]; N-pentafluorobenzoyl-L-leucyl-glycine benzyl ester [Moran 2010]; the enzyme's fibrinolytic activity is inhibited by plasma. Addition of GSH to plasma cannot counteract the inhibitory effect of plasma components for FhCL1 [Mebius 2018]
Ki in Fasciola hepatica: 0.0000108 mM for cathepsin K inhibitor II (wild-type enzyme, FheCL1) [Stack 2008]; 0.0000133 mM for cathepsin K inhibitor II (mutant enzyme L67Y, FheCL1) [Stack 2008]; 0.0000154 mM for benzyloxycarbonyl-Phe-Ala-diazomethyl ketone (mutant enzyme L209A, FheCL1) [Stack 2008]; 0.0000936 mM for benzyloxycarbonyl-Phe-Ala-diazomethyl ketone (mutant enzyme L67Y, FheCL1) [Stack 2008]; 0.000116 mM for cathepsin K inhibitor II (mutant enzyme L209A, FheCL1) [Stack 2008]; 0.001125 mM for benzyloxycarbonyl-Phe-Ala-diazomethyl ketone (wild-type enzyme, FheCL1) [Stack 2008]
IC50 in Fasciola hepatica: 0.0028 mM for N-4-fluorobenzoyl-L-leucyl-glycine nitrile (in 0.1 M sodium acetate, at 37°C, pH not specified in the publication) [Moran 2010]; 0.003 mM for Benzyloxycarbonyl-Phe-Ala-CHN2 (in 0.1 M sodium acetate, at 37°C, pH not specified in the publication) [Moran 2010]; 0.003 mM for N-2-fluorobenzoyl-L-leucyl-glycine nitrile (in 0.1 M sodium acetate, at 37°C, pH not specified in the publication) [Moran 2010]; 0.003 mM for N-3,5-difluorobenzoyl-L-leucyl-glycine nitrile (in 0.1 M sodium acetate, at 37°C, pH not specified in the publication) [Moran 2010]; 0.0031 mM for N-3-fluorobenzoyl-L-leucyl-glycine nitrile (in 0.1 M sodium acetate, at 37°C, pH not specified in the publication) [Moran 2010]; 0.0031 mM for N-2,5-difluorobenzoyl-L-leucyl-glycine nitrile (in 0.1 M sodium acetate, at 37°C, pH not specified in the publication) [Moran 2010]; 0.0031 mM for N-3,4-difluorobenzoyl-L-leucyl-glycine nitrile (in 0.1 M sodium acetate, at 37°C, pH not specified in the publication) [Moran 2010]; 0.0032 mM for N-4-trifluoromethylbenzoyl-L-leucyl-glycine nitrile (in 0.1 M sodium acetate, at 37°C, pH not specified in the publication) [Moran 2010]; 0.0034 mM for N-2,3-difluorobenzoyl-L-leucyl-glycine nitrile (in 0.1 M sodium acetate, at 37°C, pH not specified in the publication) [Moran 2010]; 0.0034 mM for N-3,4,5-trifluorobenzoyl-L-leucyl-glycine nitrile (in 0.1 M sodium acetate, at 37°C, pH not specified in the publication) [Moran 2010]; 0.0034 mM for N-2,3,4,5-tetrafluorobenzoyl-L-leucyl-glycine nitrile (in 0.1 M sodium acetate, at 37°C, pH not specified in the publication) [Moran 2010]; 0.0037 mM for N-2,6-difluorobenzoyl-L-leucyl-glycine nitrile (in 0.1 M sodium acetate, at 37°C, pH not specified in the publication) [Moran 2010]; 0.0041 mM for N-2,3,4-trifluorobenzoyl-L-leucyl-glycine nitrile (in 0.1 M sodium acetate, at 37°C, pH not specified in the publication) [Moran 2010]; 0.0041 mM for N-2-trifluoromethylbenzoyl-L-leucyl-glycine nitrile (in 0.1 M sodium acetate, at 37°C, pH not specified in the publication) [Moran 2010]; 0.0044 mM for N-2,3,4,5,6-pentafluorobenzoyl-L-leucyl-glycine nitrile (in 0.1 M sodium acetate, at 37°C, pH not specified in the publication) [Moran 2010]; 0.0045 mM for N-2,4,5-trifluorobenzoyl-L-leucyl-glycine nitrile (in 0.1 M sodium acetate, at 37°C, pH not specified in the publication) [Moran 2010]; 0.0055 mM for N-2,4-difluorobenzoyl-L-leucyl-glycine nitrile (in 0.1 M sodium acetate, at 37°C, pH not specified in the publication) [Moran 2010]
IC50 in Fasciola hepatica: 0.006 mM for N-2,3,6-trifluorobenzoyl-L-leucyl-glycine nitrile (in 0.1 M sodium acetate, at 37°C, pH not specified in the publication) [Moran 2010]; 0.0091 mM for N-3-trifluoromethylbenzoyl-L-leucyl-glycine nitrile (in 0.1 M sodium acetate, at 37°C, pH not specified in the publication) [Moran 2010]; 0.01 mM for N-benzoyl-L-leucyl-glycine (in 0.1 M sodium acetate, at 37°C, pH not specified in the publication) [Moran 2010]; 0.011 mM for N-cinnamoyl-L-leucyl-glycine nitrile (in 0.1 M sodium acetate, at 37°C, pH not specified in the publication) [Moran 2010]; 0.0153 mM for N-2-fluorobenzoyl-L-leucine-gamma-aminobutyric acid benzyl ester (in 0.1 M sodium acetate, at 37°C, pH not specified in the publication) [Moran 2010]; 0.0193 mM for N-4-fluorobenzoyl-L-leucine-gamma-aminobutyric acid benzyl ester (in 0.1 M sodium acetate, at 37°C, pH not specified in the publication) [Moran 2010]; 0.0214 mM for N-pentafluorobenzoyl-L-leucine-gamma-aminobutyric acid benzyl ester (in 0.1 M sodium acetate, at 37°C, pH not specified in the publication) [Moran 2010]; 0.0216 mM for N-4-fluorobenzoyl-L-leucine-beta-alanine nitrile (in 0.1 M sodium acetate, at 37°C, pH not specified in the publication) [Moran 2010]; 0.0243 mM for N-2-fluorobenzoyl-L-leucine-beta-alanine nitrile (in 0.1 M sodium acetate, at 37°C, pH not specified in the publication) [Moran 2010]; 0.0248 mM for N-3-fluorobenzoyl-L-leucine-beta-alanine benzyl ester (in 0.1 M sodium acetate, at 37°C, pH not specified in the publication) [Moran 2010]; 0.0294 mM for N-2-fluorobenzoyl-L-leucine-beta-alanine benzyl ester (in 0.1 M sodium acetate, at 37°C, pH not specified in the publication) [Moran 2010]; 0.0395 mM for N-pentafluorobenzoyl-L-leucyl-glycine benzyl ester (in 0.1 M sodium acetate, at 37°C, pH not specified in the publication) [Moran 2010]; 0.0401 mM for N-3-fluorobenzoyl-L-leucine-gamma-aminobutyric acid benzyl ester (in 0.1 M sodium acetate, at 37°C, pH not specified in the publication) [Moran 2010]; 0.0434 mM for N-4-fluorobenzoyl-L-leucyl-glycine benzyl ester (in 0.1 M sodium acetate, at 37°C, pH not specified in the publication) [Moran 2010]; 0.0577 mM for N-pentafluorobenzoyl-L-leucine-beta-alanine benzyl ester (in 0.1 M sodium acetate, at 37°C, pH not specified in the publication) [Moran 2010]; 0.0623 mM for N-4-fluorobenzoyl-L-leucine-beta-alanine benzyl ester (in 0.1 M sodium acetate, at 37°C, pH not specified in the publication) [Moran 2010]; 0.0683 mM for N-pentafluorobenzoyl-L-alanine-glycine nitrile (in 0.1 M sodium acetate, at 37°C, pH not specified in the publication) [Moran 2010]
IC50 in Fasciola hepatica: 0.0876 mM for N-2-fluorobenzoyl-L-alanine-glycine nitrile (in 0.1 M sodium acetate, at 37°C, pH not specified in the publication) [Moran 2010]; 0.1 mM for N-2-fluorobenzoyl-L-leucyl-glycine benzyl ester (IC50 above 0.1 mM, in 0.1 M sodium acetate, at 37°C, pH not specified in the publication) [Moran 2010]; 0.1 mM for N-3-fluorobenzoyl-L-leucyl-glycine benzyl ester (IC50 above 0.1 mM, in 0.1 M sodium acetate, at 37°C, pH not specified in the publication) [Moran 2010]; 0.1 mM for N-2-fluorobenzoyl-L-alanine-beta-alanine nitrile (IC50 above 0.1 mM, in 0.1 M sodium acetate, at 37°C, pH not specified in the publication) [Moran 2010]; 0.1 mM for N-pentafluorobenzoyl-L-alanine-beta-alanine nitrile (IC50 above 0.1 mM, in 0.1 M sodium acetate, at 37°C, pH not specified in the publication) [Moran 2010]
KM in Fasciola hepatica: 0.0054 mM for H-Leu-Val-Tyr-7-amido-4-methylcoumarin (pH 7.0, 37°C) [Dowd 1994]; 0.0054 mM for H-Leu-Val-Tyr-4-methylcoumarinyl-7-amide (pH 7.0, 37°C, cathepsin L1) [Dowd 1994]; 0.0093 mM for benzoyl-Phe-Val-Arg-7-amido-4-methylcoumarin (pH 7.0, 37°C) [Dowd 1994]; 0.0093 mM for benzoyl-Phe-Val-Arg-4-methylcoumarinyl-7-amide (pH 7.0, 37°C, cathepsin L1) [Dowd 1994]; 0.0147 mM for benzyloxycarbonyl-Phe-Arg-7-amido-4-methylcoumarin (pH 7.0, 37°C) [Dowd 1994, Smith 1993]; 0.0147 mM for benzyloxycarbonyl-Phe-Arg-4-methylcoumarinyl-7-amide (pH 7.0, 37°C, cathepsin L1) [Dowd 1994]; 0.0204 mM for benzyloxycarbonyl-Arg-7-amido-4-methylcoumarin (pH 7.0, 37°C) [Dowd 1994]; 0.0204 mM for benzyloxycarbonyl-Arg-4-methylcoumarinyl-7-amide (pH 7.0, 37°C, cathepsin L1) [Dowd 1994]; 0.026 mM for tosyl-Gly-Pro-Arg-7-amido-4-methylcoumarin (pH 7.0, 37°C) [Dowd 1994]; 0.026 mM for tosyl-Gly-Pro-Arg-4-methylcoumarinyl-7-amide (pH 7.0, 37°C, cathepsin L1) [Dowd 1994]; 0.0347 mM for t-butyloxycarbonyl-Val-Leu-Lys-7-amido-4-methylcoumarin (pH 7.0, 37°C) [Dowd 1994]; 0.0347 mM for tert-butyloxycarbonyl-Val-Leu-Lys-4-methylcoumarinyl-7-amide (pH 7.0, 37°C, cathepsin L1) [Dowd 1994]; 0.0385 mM for succinyl-Leu-Leu-Val-Tyr-7-amido-4-methylcoumarin (pH 7.0, 37°C) [Dowd 1994]; 0.0385 mM for succinyl-Leu-Leu-Val-Tyr-4-methylcoumarinyl-7-amide (pH 7.0, 37°C, cathepsin L1) [Dowd 1994]; 0.0436 mM for t-butyloxycarbonyl-Val-Pro-Arg-7-amido-4-methylcoumarin (pH 7.0, 37°C) [Dowd 1994]; 0.0436 mM for tert-butyloxycarbonyl-Val-Pro-Arg-4-methylcoumarinyl-7-amide (pH 7.0, 37°C, cathepsin L1) [Dowd 1994]; 0.0653 mM for succinyl-Ala-Phe-Lys-7-amido-4-methylcoumarin (pH 7.0, 37°C) [Dowd 1994]; 0.0653 mM for succinyl-Ala-Phe-Lys-4-methylcoumarinyl-7-amide (pH 7.0, 37°C, cathepsin L1) [Dowd 1994]; 0.0656 mM for benzyloxycarbonyl-Arg-Arg-7-amido-4-methylcoumarin (pH 7.0, 37°C) [Dowd 1994]; 0.0656 mM for benzyloxycarbonyl-Arg-Arg-4-methylcoumarinyl-7-amide (pH 7.0, 37°C, cathepsin L1) [Dowd 1994]; 0.1069 mM for tosyl-Gly-Pro-Lys-7-amido-4-methylcoumarin (pH 7.0, 37°C) [Dowd 1994]; 0.1069 mM for tosyl-Gly-Pro-Lys-4-methylcoumarinyl-7-amide (pH 7.0, 37°C, cathepsin L1) [Dowd 1994]; 0.38 mM for benzyloxycarbonyl-L-Leu-L-Arg-4-methylcoumarinyl-7-amide (mutant enzyme L67Y FheCL1) [Stack 2008]; 2.75 mM for benzyloxycarbonyl-L-Leu-L-Arg-4-methylcoumarinyl-7-amide (mutant enzyme L205A FheCL1) [Stack 2008]; 4.35 mM for benzyloxycarbonyl-L-Leu-L-Arg-4-methylcoumarinyl-7-amide (wild-type enzyme FheCL1) [Stack 2008]
KM in Fasciola hepatica: 6.96 mM for tosyl-Gly-Pro-Arg-4-methylcoumarinyl-7-amide (mutant enzyme L67Y FheCL1) [Stack 2008]; 8.16 mM for benzyloxycarbonyl-L-Phel-L-Arg-4-methylcoumarinyl-7-amide (mutant enzyme L67Y FheCL1) [Stack 2008]; 10.02 mM for tosyl-Gly-Pro-Arg-4-methylcoumarinyl-7-amide (wild-type enzyme FheCL1) [Stack 2008]; 10.43 mM for tert-butoxycarbonyl-Gly-Pro-Arg-4-methylcoumarinyl-7-amide (wild-type enzyme FheCL1) [Stack 2008]; 11.13 mM for tert-butoxycarbonyl-Gly-Pro-Arg-4-methylcoumarinyl-7-amide (mutant enzyme L67Y FheCL1) [Stack 2008]; 19.21 mM for benzyloxycarbonyl-L-Phel-L-Arg-4-methylcoumarinyl-7-amide (mutant enzyme L205A FheCL1) [Stack 2008]; 20.35 mM for tosyl-Gly-Pro-Arg-4-methylcoumarinyl-7-amide (mutant enzyme L205A FheCL1) [Stack 2008]; 21.57 mM for tert-butoxycarbonyl-Gly-Pro-Arg-4-methylcoumarinyl-7-amide (mutant enzyme L205A FheCL1) [Stack 2008]; 24.18 mM for benzyloxycarbonyl-L-Phel-L-Arg-4-methylcoumarinyl-7-amide (wild-type enzyme FheCL1) [Stack 2008]; 48.41 mM for benzyloxycarbonyl-L-Pro-L-Arg-4-methylcoumarinyl-7-amide (mutant enzyme L205A FheCL1) [Stack 2008]; 137 mM for benzyloxycarbonyl-L-Pro-L-Arg-4-methylcoumarinyl-7-amide (mutant enzyme L67Y FheCL1) [Stack 2008]; 191.2 mM for benzyloxycarbonyl-L-Pro-L-Arg-4-methylcoumarinyl-7-amide (wild-type enzyme FheCL1) [Stack 2008]; 0.003 mM for benzyloxycarbonyl-Phe-Arg-7-amido-4-methylcoumarin (37°C, pH 7.3) [Robinson 2008b]; 0.0036 mM for benzyloxycarbonyl-Leu-Arg-7-amido-4-methylcoumarin (37°C, pH 7.3) [Robinson 2008b]; 0.0044 mM for benzyloxycarbonyl-Leu-Arg-7-amido-4-methylcoumarin (37°C, pH 5.5) [Robinson 2008b]; 0.0242 mM for benzyloxycarbonyl-Phe-Arg-7-amido-4-methylcoumarin (37°C, pH 5.5) [Robinson 2008b]; 0.1819 mM for benzyloxycarbonyl-Pro-Arg-7-amido-4-methylcoumarin (37°C, pH 7.3) [Robinson 2008b]; 0.1912 mM for benzyloxycarbonyl-Pro-Arg-7-amido-4-methylcoumarin (37°C, pH 5.5) [Robinson 2008b]

References:
[Dowd 1994] Dowd, A.J.; Smith, A.M.; McGonigle, S.; Dalton, J.P. Purification and characterization of a second cathepsin L proteinase secreted by parasitic trematode Fasciola hepatica (1994), Eur. J. Biochem., 223, 91-98.
[Smith 1993] Smith, A.M.; Dowd, A.J.; McGonigle, S.; Keegan, P.S.; Brennan, G.; Trudgett, A.; Dalton, J.P. Purification of a cathepsin L-like proteinase secreted by adult Fasciola hepatica (1993), Mol. Biochem. Parasitol., 62, 1-8.
[Dalton 2003] Dalton, J.P.; Neill, S.O.; Stack, C.; Collins, P.; Walshe, A.; et al. Fasciola hepatica cathepsin L-like protease: biology, function, and potential in the development of the first generation liver fluke vaccines (2003), Int. J. Parasitol., 33, 1173-1181.
[Kuk 2005] Kuk, S.; Kaplan, M.; Ozdarendeli, A.; Tonbak, S.; Felek, S.; Kalkan, A. Fasciola hepatica cathepsin L1 from a Turkish isolate is related to Asiatic isolates (2005), Acta Parasitol., 50, 244-248.
[Ruth 2006] Ruth, D.M.; McMahon, G.; O'Fagain, C. Peptide synthesis by recombinant Fasciola hepatica cathepsin L1 (2006), Biochimie, 88, 117-120.
[Collins 2004] Collins, P.R.; Stack, C.M.; ONeill, S.M.; Doyle, S.; Ryan, T.; Brennan, G.P.; Mousley, A.; Stewart, M.; Maule, A.G.; Dalton, J.P.; Donnelly, S. Cathepsin L1, the major protease involved in liver fluke (Fasciola hepatica) virulence: propetide cleavage sites and autoactivation of the zymogen secreted from gastrodermal cells (2004), J. Biol. Chem., 279, 17038-17046.
[Stack 2007] Stack, C.M.; Donnelly, S.; Lowther, J.; Xu, W.; Collins, P.R.; Brinen, L.S.; Dalton, J.P. The major secreted cathepsin L1 protease of the liver fluke, Fasciola hepatica: a Leu-12 to Pro-12 replacement in the nonconserved C-terminal region of the prosegment prevents complete enzyme autoactivation and allows definition of the molecular events in (2007), J. Biol. Chem., 282, 16532-16543.
[Stack 2008] Stack, C.M.; Caffrey, C.R.; Donnelly, S.M.; Seshaadri, A.; Lowther, J.; Tort, J.F.; Collins, P.R.; Robinson, M.W.; Xu, W.; McKerrow, J.H.; Craik, C.S.; Geiger, S.R.; Marion, R.; Brinen, L.S.; Dalton, J.P. Structural and functional relationships in the virulence-associated cathepsin L proteases of the parasitic liver fluke, Fasciola hepatica (2008), J. Biol. Chem., 283, 9896-9908.
[Kesik 2007] Kesik, M.; Jedlina-Panasiuk, L.; Kozak-Cieszczyk, M.; P?ucienniczak, A.; Wedrychowicz, H. Enteral vaccination of rats against Fasciola hepatica using recombinant cysteine proteinase (cathepsin L1) (2007), Vaccine, 25, 3619-3628.
[Berasain 2000] Berasain, P.; Carmona, C.; Frangione, B.; Dalton, J.P.; Goni, F. Fasciola hepatica: parasite-secreted proteinases degrade all human IgG subclasses: determination of the specific cleavage sites and identification of the immunoglobulin fragments produced (2000), Exp. Parasitol., 94, 99-110.
[Lowther 2009] Lowther, J.; Robinson, M.W.; Donnelly, S.M.; Xu, W.; Stack, C.M.; Matthews, J.M.; Dalton, J.P. The importance of pH in regulating the function of the Fasciola hepatica cathepsin L1 cysteine protease (2009), PLoS Negl. Trop. Dis., 3, e369.
[Robinson 2008a] Robinson, M.W.; Dalton, J.P.; Donnelly, S. Helminth pathogen cathepsin proteases (2008), Trends Biochem. Sci., 33, 601-608.
[Jayaraj 2009] Jayaraj, R.; Piedrafita, D.; Dynon, K.; Grams, R.; Spithill, T.W.; Smooker, P.M. Vaccination against fasciolosis by a multivalent vaccine of stage-specific antigens (2009), Vet. Parasitol., 160, 230-236.
[Robinson 2008b] Robinson, M.W.; Tort, J.F.; Lowther, J.; Donnelly, S.M.; Wong, E.; Xu, W.; Stack, C.M.; Padula, M.; Herbert, B.; Dalton, J.P. Proteomics and phylogenetic analysis of the cathepsin L protease family of the helminth pathogen Fasciola hepatica: expansion of a repertoire of virulence-associated factors (2008), Mol. Cell. Proteomics, 7, 1111-1123.
[Villa-Mancera 2008] Villa-Mancera, A.; Quiroz-Romero, H.; Correa, D.; Ibarra, F.; Reyes-Perez, M.; Reyes-Vivas, H.; Lopez-Velazquez, G.; Gazarian, K.; Gazarian, T.; Alonso, R.A. Induction of immunity in sheep to Fasciola hepatica with mimotopes of cathepsin L selected from a phage display library (2008), Parasitology, 135, 1437-1445.
[Moran 2010] Moran, B.W.; Anderson, F.P.; Ruth, D.M.; Fagain, C.O.; Dalton, J.P.; Kenny, P.T. Fluorobenzoyl dipeptidyl derivatives as inhibitors of the Fasciola hepatica cysteine protease cathepsin L1 (2010), J. Enzyme Inhib. Med. Chem., 25, 1-12.
[Golden 2010] Golden, O.; Flynn, R.J.; Read, C.; Sekiya, M.; Donnelly, S.M.; Stack, C.; Dalton, J.P.; Mulcahy, G. Protection of cattle against a natural infection of Fasciola hepatica by vaccination with recombinant cathepsin L1 (rFhCL1) (2010), Vaccine, 28, 5551-5557.
[Buffoni 2012] Buffoni, L.; Martinez-Moreno, F.J.; Zafra, R.; Mendes, R.E.; Perez-Ecija, A.; Sekiya, M.; Mulcahy, G.; Perez, J.; Martinez-Moreno, A. Humoral immune response in goats immunised with cathepsin L1, peroxiredoxin and Sm14 antigen and experimentally challenged with Fasciola hepatica (2012), Vet. Parasitol., 185, 315-321.
[Hernandez-Guzman 2016a] Hernandez-Guzman, K.; Sahagun-Ruiz, A.; Vallecillo, A.J.; Cruz-Mendoza, I.; Quiroz-Romero, H. Construction and evaluation of a chimeric protein made from Fasciola hepatica leucine aminopeptidase and cathepsin L1 (2016), J. Helminthol., 90, 7-13.
[Meshgi 2018] Meshgi, B.; Jalousian, F.; Fathi, S.; Jahani, Z. Design and synthesis of a new peptide derived from Fasciola gigantica cathepsin L1 with potential application in serodiagnosis of fascioliasis (2018), Exp. Parasitol., 189, 76-86 .
[Hernandez-Guzman 2016b] Hernandez-Guzman, K.; Sahagun-Ruiz, A.; Vallecillo, A.; Cruz-Mendoza, I.; Quiroz-Romero, H. Construction and evaluation of a chimeric protein made from Fasciola hepatica leucine aminopeptidase and cathepsin L1 (2016), J. Helminthol., 90, 7-13 .
[Mebius 2018] Mebius, M.M.; Op Heij, J.M.J.; Tielens, A.G.M.; de Groot, P.G.; Urbanus, R.T.; van Hellemond, J.J. Fibrinogen and fibrin are novel substrates for Fasciola hepatica cathepsin L peptidases (2018), Mol. Biochem. Parasitol., 221, 10-13 .
[Martinez-Sernandez 2018] Martinez-Sernandez, V.; Perteguer, M.J.; Hernandez-Gonzalez, A.; Mezo, M.; Gonzalez-Warleta, M.; Orbegozo-Medina, R.A.; Romaris, F.; Paniagua, E.; Garate, T.; Ubeira, F.M. Comparison of recombinant cathepsins L1, L2, and L5 as ELISA targets for serodiagnosis of bovine and ovine fascioliasis (2018), Parasitol. Res., 117, 1521-1534 .
[Ortega-Vargas 2019] Ortega-Vargas, S.; Espitia, C.; Sahagun-Ruiz, A.; Parada, C.; Balderas-Loaeza, A.; Villa-Mancera, A.; Quiroz-Romero, H. Moderate protection is induced by a chimeric protein composed of leucine aminopeptidase and cathepsin L1 against Fasciola hepatica challenge in sheep (2019), Vaccine, 37, 3234-3240 .